MNXR197259: pyrogallol 1,2-dioxygenase

Reaction: 2-oxohex-3-enedioic acid = 1,2,3-trihydroxybenzene + O2
Mass and charge balanced.
EC numbers: 1.13.11.35 (pyrogallol 1,2-oxygenase)

The same reaction in each source database:
- ModelSEED rxn20645 (pyrogallol 1,2-dioxygenase; 1,2,3-trihydroxybenzene:oxygen 1,2-oxidoreductase (decyclizing); PYROGALLOL-12-OXYGENASE-RXN.c; pyrogallol 1,2-oxygenase): O2 + Pyrogallol = 2 H+ + (2Z)-5-oxohex-2-enedioate
- ModelSEED rxn40664: O2 + Pyrogallol = 2 H+ + (2Z,4E)-2-hydroxyhexa-2,4-dienedioate
